MNXR172314: pyridoxine 4-dehydrogenase

Reaction: 2-Hydroxymethylbenzaldehyde (MNXM1099761) + NADP(+) (MNXM5) = 2-Phthalaldehyde (MNXM1099762) + NADPH (MNXM738702)
Not balanced or not checked.
Compounds:
- 2-Hydroxymethylbenzaldehyde (MNXM1099761; sabiorkM:30255)
- NADP(+) (MNXM5; chebi:58349), C21H25N7O17P3, charge -3, SMILES NC(=O)C1=CC=C[N+]([C@@H]2O[C@H](COP(=O)([O-])OP(=O)([O-])OC[C@H]3O[C@@H](N4C=NC5=C4N=CN=C5N)[C@H](OP(=O)([O-])[O-])[C@@H]3O)[C@@H](O)[C@H]2O)=C1
- 2-Phthalaldehyde (MNXM1099762; sabiorkM:30256)
- NADPH (MNXM738702; chebi:57783), C21H26N7O17P3, charge -4, SMILES NC(=O)C1=CN([C@@H]2O[C@H](COP(=O)([O-])OP(=O)([O-])OC[C@H]3O[C@@H](N4C=NC5=C4N=CN=C5N)[C@H](OP(=O)([O-])[O-])[C@@H]3O)[C@@H](O)[C@H]2O)C=CC1
EC numbers: 1.1.1.65 (pyridoxine 4-dehydrogenase)

The same reaction in each source database:
- SABIO-RK 14450: H+ + NADPH + 2-Phthalaldehyde = NADP+ + 2-Hydroxymethylbenzaldehyde
